Pathway figure: Application of Monoclonal Antibodies against Naturally Occurring Bioactive Ingredients
Paper: Application of Monoclonal Antibodies against Naturally Occurring Bioactive Ingredients. Shunsuke Fujii, et al. Antibodies (Basel). 2024 Sep;13(3). PMC11348259, F1

Caption: Biosynthetic pathway of ginsenosides [5]
